2-hydroxy-5-methyl-1-naphthoate 7-hydroxylase
EC 1.14.15.31
Class: Oxidoreductases > Acting on paired donors, with incorporation or reduction of molecular oxygen > With reduced iron-sulfur protein as one donor, and incorporation of one atom of oxygen into the other donor
Systematic name: 2-hydroxy-5-methyl-1-naphthoate,reduced ferredoxin:oxygen oxidoreductase (7-hydroxylating)
Also called: NcsB3

[Reaction]
2-hydroxy-5-methyl-1-naphthoate + 2 reduced ferredoxin [iron-sulfur] cluster + 2 H+ + O2 = 2,7-dihydroxy-5-methyl-1-naphthoate + 2 oxidized ferredoxin [iron-sulfur] cluster + H2O

[Reactions in KEGG]
2-Hydroxy-5-methyl-1-naphthoate + 2 Reduced ferredoxin + 2 H+ + Oxygen <=> 2,7-Dihydroxy-5-methyl-1-naphthoate + 2 Oxidized ferredoxin + H2O (R10796)

[Substrates]
2-hydroxy-5-methyl-1-naphthoate; reduced ferredoxin [iron-sulfur] cluster; H+; O2

[Products]
2,7-dihydroxy-5-methyl-1-naphthoate; oxidized ferredoxin [iron-sulfur] cluster; H2O

[Pathways]
Biosynthesis of enediyne antibiotics (map01059)
Metabolic pathways (map01100)
Biosynthesis of secondary metabolites (map01110)

[Comment]
A cytochrome P-450 (heme-thiolate) protein involved in the synthesis of neocarzinostatin in the bacterium Streptomyces carzinostaticus.

[Orthologs]
2-hydroxy-5-methyl-1-naphthoate 7-hydroxylase (ncsB3, K20420)

[History]
EC 1.14.15.31 created 2014 as EC 1.14.99.49, transferred 2018 to EC 1.14.15.31

[References]
Hang VT et al. In vivo characterization of NcsB3 to establish the complete biosynthesis of the naphthoic acid moiety of the neocarzinostatin chromophore. FEMS Microbiol Lett 311:119-25 (2010) PMID:20735485
